Pathway figure: Inflammation and cardiovascular autonomic dysfunction in rheumatoid arthritis: a bidirectional pathway leading to cardiovascular disease
Paper: Inflammation and cardiovascular autonomic dysfunction in rheumatoid arthritis: a bidirectional pathway leading to cardiovascular disease. Tiago Peçanha, et al. J Physiol. 2017 Feb 15;595(4):1025-1026. PMC5309352, Figure 1
Text mining of the figure suggests these Homo sapiens genes: TNF, FGFR3, IL6

Caption: The aggravation of this vicious cycle will promote further prejudice to the cardiovascular system. ACh, acetylcholine; hs‐CRP, high sensitivity C‐reactive protein; IL‐6, interleukin‐6; NE, noradrenaline; TNF‐α, tumour necrosis factor α. [Colour figure can be viewed at wileyonlinelibrary.com]
